ZBTB3 (zinc finger and BTB domain containing 3)
Signalling relations curated in SPIKE. Organism: Homo sapiens.

Interacts with: SKIL (Y2H) [PMID 15231748]; C1QBP (IP) [PMID 16713569]